Relations of Homo sapiens SNORD115-21 in Comparative Toxicogenomics Database, through Pathway Commons

SNORD115-21 is affected by aflatoxin B1 [PMID 27153756]; benzo[a]pyrene [PMID 27901495].